# LDLRAD4 (low density lipoprotein receptor class A domain containing 4)

Organism: Homo sapiens
Source: CollecTRI2
Regulator class: candidate transcription cofactor
Content: signed links from curated resources and from text mining of abstracts (ExTRI2); counts in brackets are statements of an increase or a decrease

Repressed targets (3):
- CDKN1A (cyclin dependent kinase inhibitor 1A): ExTRI2; PMID 24627487
- PMEPA1 (prostate transmembrane protein, androgen induced 1): ExTRI2; PMID 24627487
- JUNB (JunB proto-oncogene, AP-1 transcription factor subunit): ExTRI2; PMID 24627487
